# The Lactacin X (Lactacin X) Family (TC 1.C.26)

Transporter Classification Database family. Class 1: Channels/Pores; subclass 1.C: Pore-Forming Toxins (Proteins and Peptides). Superfamily: X Bacterial Bacteriocin (BB) Superfamily. 3 transport systems.

1.C.26.1.1  Class IIb two peptide bacteriocin Lactacin F (LafA)-Lactacin X (LafX) Gram-positive bacteria LafA of Lactobacillus johnsonii
Substrates: water, molecule, polyelectrolyte macromolecule
Protein: lafA (P24022) - Bacteriocin lactacin-F subunit LafA - Lactobacillus johnsonii (strain CNCM I-12250 / La1 / NCC 533) - 2 TMS - Secreted
PMIDs: 1900281, 8285694, 14983040, 1903624
Pfam: PF10439

1.C.26.1.2  Bacteriocin class II with double-glycine leader peptide family protein of 84 aas and 1 or 2 C-terminal TMSs.
Substrates: molecule
Protein: EHZ19641.1 - bacteriocin class II with double-glycine leader peptide family protein - Streptococcus pneumoniae GA13224 - 1 TMS

1.C.26.1.3  Blp family class II bacteriocin of 72 aas and 1 C-terminal TMS.
Substrates: molecule
Protein: WP_098856434.1 - Blp family class II bacteriocin - Bacillus thuringiensis - 1 TMS